Landomycin biosynthetic gene cluster (DoBISCUIT)

Organism: Streptomyces cyanogenus

Genes, in cluster order
- Lando_00010 (491 aa, +): C-12 hydroxylase/4a,12b-dehydratase. original product: oxygenase homolog; category: 3.4 other modification
- Lando_00020: putative cyclase. original product: cyclase homolog; category: 3.4 other modification
- Lando_00030 (424 aa, +): polyketide synthase beta-ketoacyl synthase subunit. original product: B-ketoacyl-ACP synthase homolog; category: 1.1 PKS
- Lando_00040 (406 aa, +): polyketide synthase chain length factor subunit. original product: chain length factor homolog; category: 1.1 PKS
- Lando_00050 (89 aa, +): polyketide synthase acyl carrier protein subunit. original product: acyl carrier protein homolog; category: 1.1 PKS
- Lando_00060: putative polyketide C-9 ketoreductase. original product: reductase homolog; category: 3.3 modification reduction
- Lando_00070 (319 aa, +): putative cyclase/dehydratase. original product: cyclase homolog; category: 3.4 other modification
- lanM2 (Lando_00080; 745 aa, +): 2,3-dehydratase/putative oxidoreductase. original product: oxygenase homolog; category: 3.4 other modification
- Lando_00100 (193 aa, +): putative oxidoreductase. original product: reductase homolog; category: 5.1 general function
- lanP (Lando_00110): putative acyl-CoA carboxylase beta subunit. original product: decarboxylase homolog; category: 5.1 general function
- Lando_00120 (355 aa, +): original product: NDP-hexose synthetase homolog; category: 2.3 modification addition of sugar moiety; EC 2.7.7.24
- lanH (Lando_00130; 326 aa, +): putative dTDP-glucose 4,6-dehydratase. original product: NDP-hexose 4,6-dehydratase homolog; category: 2.3 modification addition of sugar moiety; EC 4.2.1.46
- Lando_00140: putative pyridoxamine 5'-monophosphate-dependent NDP-hexose C-3 dehydratase. original product: NDP-hexose 3,4-dehydratase homolog; category: 2.3 modification addition of sugar moiety
- Lando_00150 (253 aa, +): putative NDP-hexose C-4 ketoreductase. original product: 4-keto reductase homolog; category: 2.3 modification addition of sugar moiety
- Lando_00160: putative NDP-hexose 2,3-dehydratase. original product: NDP-hexose 2,3-dehydratase homolog; category: 2.3 modification addition of sugar moiety
- Lando_00170: putative NDP-hexose C-3 ketoreductase. original product: oxidoreductase homolog; category: 2.3 modification addition of sugar moiety
- Lando_00180: hypothetical protein. original product: LanU; category: 5.4 hypothetical protein
- Lando_00190: C-6 ketoreductase. original product: reductase homolog; category: 3.3 modification reduction
- Lando_00200: D-olivose glycosyltransferase. original product: glycosyl transferase homolog; category: 2.3 modification addition of sugar moiety
- Lando_00210: putative isobutyryl-CoA mutase small subunit. original product: LanX; category: 5.1 general function
- Lando_00220 (390 aa, +): D-olivose glycosyltransferase. original product: glycosyl transferase homolog; category: 2.3 modification addition of sugar moiety
- Lando_00230 (192 aa, -): TetR family transcriptional repressor. original product: LanK; category: 4.1 transcriptional regulator
- Lando_00240 (517 aa, +): landomycins resistance transporter. original product: LanJ; category: 4.3 transport
- Lando_00250 (192 aa, +): putative NDP-hexose epimerase. original product: NDP-hexose 3,5-epimerase homolog; category: 2.3 modification addition of sugar moiety; EC 5.1.3.-
- Lando_00260 (401 aa, +): D-olivose glycosyltransferase. original product: glycosyl transferase homolog; category: 2.3 modification addition of sugar moiety
- Lando_00270 (328 aa, +): putative nucleotidyltransferase. original product: NDP-hexose synthetase homolog; category: 5.1 general function
- Lando_00280: putative NDP-hexose C-4 ketoreductase. original product: NDP-hexose 4-keto reductase homolog; category: 2.3 modification addition of sugar moiety
- Lando_00290: L-rhodinose glycosyltransferase. original product: glycosyl transferase homolog; category: 2.3 modification addition of sugar moiety
- Lando_00300 (200 aa, +): NADPH-dependent FMN reductase. original product: reductase homolog; category: 3.3 modification reduction; EC 1.5.1.38
- Lando_00310 (397 aa, +): putative FMNH2-dependent monooxygenase. original product: oxygenase homolog; category: 3.3 modification reduction
- Lando_00320: putative phosphopantetheinyl transferase. original product: LanZ6; category: 1.4 Other
- Lando_00340: transcriptional activator. original product: LanI; category: 4.1 transcriptional regulator